Presence of a diversity of Alu-mediated events in genes involved in apoptosis
Transcriptome-wide expansion of non-coding regulatory switches: evidence from co-occurrence of Alu exonization, antisense and editing. Amit K. Mandal, et al. Nucleic Acids Res. 2013 Feb;41(4):2121-2137. PMC3575813, F10

Presence of a diversity of Alu-mediated events in genes involved in apoptosis. Genes identified for Alu-mediated events have been overlaid on the Apoptosis pathway (KEGG database). The colours represent different status of the genes; pink for presence of all the three events, yellow when Exonization only, green for exonization + antisense and blue for exonization + editing. The differential presence of these phenomena can provide an extra layer of regulation over cellular pathways.

Automatic matches of the figure's words to Homo sapiens gene names (unchecked): FAS, FADD, TRADD, TRAF2, BID, ENDOG, MYD88, BAD, ATM
